# Cetoniacytone B
KEGG compound C21249

Properties
  Formula: C7H9NO4
  Exact mass: 171.0532
  Mol weight: 171.15

Reactions
  Cetoniacytone B <=> Cetoniacytone A (R11255)

Pathways
  Acarbose and validamycin biosynthesis (map00525)
  Biosynthesis of secondary metabolites (map01110)

Cross-references
  PubChem: 315431338
  ChEBI: 207657
